Organism: Homo sapiens

Regulation collected from pathway and interaction resources:
- CTNNB1 (Catenin beta-1) induces transcription of [this gene product] [Pavlidis2021; PMID 23417899]
- LEF1 (Lymphoid enhancer-binding factor 1) induces transcription of [this gene product] [Pavlidis2021; PMID 23417899]
- POU5F1 (POU domain, class 5, transcription factor 1) induces transcription of [this gene product] [ExTRI, NTNU.Curated, Pavlidis2021; PMID 23417899]

Intercellular roles and location: intracellular

Target: MESP1
Identifier: Q9BRJ9
Protein name: Mesoderm posterior protein 1